Coenzyme A biosynthesis in Rhodococcus opacus (strain B4)

Class: Cofactor biosynthesis

Sub-pathway: CoA from (R)-pantothenate
Step 1 of 5: Pantothenate kinase, gene coaA (ROP_59190), UniProt C1AYH1, EC 2.7.1.33
  (R)-pantothenate + ATP = (R)-4'-phosphopantothenate + ADP + H(+) [RHEA:16373]
  Location: Cytoplasm
  Evidence for the pathway: by sequence model
Step 1 of 5: Type III pantothenate kinase, gene coaX (ROP_43330), UniProt C1BA77, EC 2.7.1.33
  (R)-pantothenate + ATP = (R)-4'-phosphopantothenate + ADP + H(+) [RHEA:16373]
  Cofactors: NH4(+), K(+)
  Location: Cytoplasm
  Function: Catalyzes the phosphorylation of pantothenate (Pan), the first step in CoA biosynthesis.
  Evidence for the pathway: by sequence model
Step 4 of 5: Phosphopantetheine adenylyltransferase, gene coaD (ROP_65700), UniProt C1B2Q0, EC 2.7.7.3
  (R)-4'-phosphopantetheine + ATP + H(+) = 3'-dephospho-CoA + diphosphate [RHEA:19801]
  Cofactors: Mg(2+)
  Location: Cytoplasm
  Function: Reversibly transfers an adenylyl group from ATP to 4'-phosphopantetheine, yielding dephospho-CoA (dPCoA) and pyrophosphate.
  Evidence for the pathway: by sequence model
